Candidate Homo sapiens genes, from OCR of the figure and alias matching: NADK, RPE, EDA, CAT, ME2, MAL, PC, CS, ADO, ACP1

Caption: The core networks generated by the redGEM algorithm from iJN1411 genome-scale model. The core network was built around reactions (grey) that belong to the six subsystems of central carbon metabolism (glycolysis and gluconeogenesis, pentose phosphate pathway, pyruvate metabolism, TCA cycle and oxidative phosphorylation). Reactions belonging to one-reaction step, two-reaction-step, and three-reaction-step pairwise connections between the six subsystems are marked in red, cyan and magenta, respectively. The stoichiometry of the reduced models and a complete list of reactions and metabolites are provided in Additional file : File S2, Additional file : File S3 and Additional file : File S1
Paper: Large-scale kinetic metabolic models of Pseudomonas putida KT2440 for consistent design of metabolic engineering strategies. Milenko Tokic, et al. Biotechnol Biofuels. 2020;13:33. PMC7048048, F1
Pathway figure: Core networks generated by the redGEM algorithm from iJN1411 genome-scale model
